MNXR99895: Glyceraldehyde 3-phosphate transport via triose-phosphate translocator (from chloroplast)

Reaction: glyceraldehyde 3-phosphate [side 1] + phosphate [side 2] = glyceraldehyde 3-phosphate [side 2] + phosphate [side 1]
Mass and charge balanced. Transport between compartments.

The same reaction in each source database:
- BiGG G3P_pi_thr (Glyceraldehyde 3-phosphate transport via triose-phosphate translocator (from chloroplast)): Phosphate [cytosol] + Glyceraldehyde 3-phosphate [chloroplast] = Glyceraldehyde 3-phosphate [cytosol] + Phosphate [chloroplast]
- BiGG TPTPt_m (Triose Phosphate: Pi antiporter, mitochondria): Phosphate [cytosol] + Glyceraldehyde 3-phosphate [mitochondrion] = Glyceraldehyde 3-phosphate [cytosol] + Phosphate [mitochondrion]
